Published model iRS605_fixed: Membrane Lipid Metabolism
Organism: an organism that the file does not name
33 reactions.
The model file names no subsystems; reactions are grouped by the subsystem or pathway that their identifiers have in BiGG, VMH, KEGG or MetaCyc, so a group may be only a fragment of its pathway.

reaction | equation | compartment | EC | gene rule | PMID
ACACT1r: acetyl-CoA C-acetyltransferase | 2 Acetyl-CoA ⇌ Acetoacetyl-CoA + Coenzyme A | cytosol | 2.3.1.9 | - | -
HACD1: 3-hydroxyacyl-CoA dehydrogenase (acetoacetyl-CoA) | Acetoacetyl-CoA + H+ + Nicotinamide adenine dinucleotide - reduced ⇌ (S)-3-Hydroxybutyryl-CoA + Nicotinamide adenine dinucleotide | cytosol | 1.1.1.35 | - | -
ACACT2r: acetyl-CoA C-acyltransferase (butanoyl-CoA) | Acetyl-CoA + Butanoyl-CoA ⇌ 3-Oxohexanoyl-CoA + Coenzyme A | cytosol | 2.3.1.16, 2.3.1.9 | - | -
HACD2: 3-hydroxyacyl-CoA dehydrogenase (3-oxohexanoyl-CoA) | 3-Oxohexanoyl-CoA + H+ + Nicotinamide adenine dinucleotide - reduced ⇌ (S)-3-Hydroxyhexanoyl-CoA + Nicotinamide adenine dinucleotide | cytosol | 1.1.1.211, 1.1.1.35 | - | -
ACACT3r: acetyl-CoA C-acyltransferase (hexanoyl-CoA) | Acetyl-CoA + Hexanoyl-CoA ⇌ 3-Oxooctanoyl-CoA + Coenzyme A | cytosol | 2.3.1.9 | - | -
HACD3: 3-hydroxyacyl-CoA dehydrogenase (3-oxooctanoyl-CoA) | 3-Oxooctanoyl-CoA + H+ + Nicotinamide adenine dinucleotide - reduced ⇌ (S)-3-Hydroxyoctanoyl-CoA + Nicotinamide adenine dinucleotide | cytosol | 1.1.1.211, 1.1.1.35 | - | -
ACACT4r: acetyl-CoA C-acyltransferase (octanoyl-CoA) | Acetyl-CoA + Octanoyl-CoA ⇌ 3-Oxodecanoyl-CoA + Coenzyme A | cytosol | 2.3.1.16, 2.3.1.9 | - | -
HACD4: 3-hydroxyacyl-CoA dehydrogenase (3-oxodecanoyl-CoA) | 3-Oxodecanoyl-CoA + H+ + Nicotinamide adenine dinucleotide - reduced ⇌ (S)-3-Hydroxydecanoyl-CoA + Nicotinamide adenine dinucleotide | cytosol | 1.1.1.211, 1.1.1.35 | - | -
ACACT5r: acetyl-CoA C-acyltransferase (decanoyl-CoA) | Acetyl-CoA + Decanoyl-CoA ⇌ 3-Oxododecanoyl-CoA + Coenzyme A | cytosol | 2.3.1.9 | - | -
HACD5: 3-hydroxyacyl-CoA dehydrogenase (3-oxododecanoyl-CoA) | 3-Oxododecanoyl-CoA + H+ + Nicotinamide adenine dinucleotide - reduced ⇌ (S)-3-Hydroxydodecanoyl-CoA + Nicotinamide adenine dinucleotide | cytosol | 1.1.1.211, 1.1.1.35 | - | -
ACACT6r: acetyl-CoA C-acyltransferase (dodecanoyl-CoA) | Acetyl-CoA + Dodecanoyl-CoA (n-C12:0CoA) ⇌ 3-Oxotetradecanoyl-CoA + Coenzyme A | cytosol | 2.3.1.16, 2.3.1.9 | - | -
HACD6: 3-hydroxyacyl-CoA dehydrogenase (3-oxotetradecanoyl-CoA) | 3-Oxotetradecanoyl-CoA + H+ + Nicotinamide adenine dinucleotide - reduced ⇌ (S)-3-Hydroxytetradecanoyl-CoA + Nicotinamide adenine dinucleotide | cytosol | 1.1.1.211, 1.1.1.35 | - | -
ACACT7r: acetyl-CoA C-acyltransferase (tetradecanoyl-CoA) | Acetyl-CoA + Tetradecanoyl-CoA (n-C14:0CoA) ⇌ 3-Oxohexadecanoyl-CoA + Coenzyme A | cytosol | 2.3.1.155, 2.3.1.16, 2.3.1.9 | - | -
HACD7: 3-hydroxyacyl-CoA dehydrogenase (3-oxohexadecanoyl-CoA) | 3-Oxohexadecanoyl-CoA + H+ + Nicotinamide adenine dinucleotide - reduced ⇌ (S)-3-Hydroxyhexadecanoyl-CoA + Nicotinamide adenine dinucleotide | cytosol | 1.1.1.211, 1.1.1.35 | - | -
ACCOAC: acetyl-CoA carboxylase | Acetyl-CoA + ATP + Bicarbonate → ADP + H+ + Malonyl-CoA + Phosphate | cytosol | 6.4.1.2 | - | -
MCOATA: Malonyl-CoA-ACP transacylase | acyl carrier protein + Malonyl-CoA ⇌ Coenzyme A + Malonyl-[acyl-carrier protein] | cytosol | 2.3.1.-, 2.3.1.0, 2.3.1.39 | - | -
C120SN: Fatty acid biosynthesis (n-C12:0) | Acetoacetyl-ACP + 14 H+ + 4 Malonyl-[acyl-carrier protein] + 10 Nicotinamide adenine dinucleotide phosphate - reduced → 4 acyl carrier protein + 4 CO2 + Dodecanoyl-ACP (n-C12:0ACP) + 5 H2O + 10 Nicotinamide adenine dinucleotide phosphate | cytosol | - | - | -
ACOATA: Acetyl-CoA ACP transacylase | acyl carrier protein + Acetyl-CoA ⇌ Acetyl-ACP + Coenzyme A | cytosol | 2.3.1.-, 2.3.1.179, 2.3.1.180 | - | -
KAS16: 3-hydroxy-myristoyl-ACP synthesis | Dodecanoyl-ACP (n-C12:0ACP) + 2 H+ + Malonyl-[acyl-carrier protein] + Nicotinamide adenine dinucleotide phosphate - reduced → (3R)-3-Hydroxytetradecanoyl-[acyl-carrier protein] + acyl carrier protein + CO2 + Nicotinamide adenine dinucleotide phosphate | cytosol | - | - | -
C140SN: Fatty acid biosynthesis (n-C14:0) | Acetoacetyl-ACP + 17 H+ + 5 Malonyl-[acyl-carrier protein] + 12 Nicotinamide adenine dinucleotide phosphate - reduced → 5 acyl carrier protein + 5 CO2 + 6 H2O + Myristoyl-ACP (n-C14:0ACP) + 12 Nicotinamide adenine dinucleotide phosphate | cytosol | - | - | -
PASYN_EC: Phosphatidic acid synthase (Ecoli) | sn-Glycerol 3-phosphate + 0.322 Hexadecenoyl-ACP (n-C16:1ACP) + 0.208 Myristoyl-ACP (n-C14:0ACP) + 0.373 Octadecenoyl-ACP (n-C18:1ACP) + 0.982 Palmitoyl-ACP (n-C16:0ACP) + 0.115 Tetradecenoyl-ACP (n-C14:1ACP) → 2 acyl carrier protein + 0.02 phosphatidate (E.coli) | cytosol | - | - | -
DASYN_EC: CDP-Diacylglycerol synthetase (Ecoli) | CTP + H+ + 0.02 phosphatidate (E.coli) ⇌ 0.02 CDPdiacylglycerol (E coli) + Diphosphate | cytosol | - | - | -
PGSA_EC: Phosphatidylglycerol synthase (Ecoli) | 0.02 CDPdiacylglycerol (E coli) + sn-Glycerol 3-phosphate ⇌ CMP + H+ + 0.02 Phosphatidylglycerophosphate (Ecoli) | cytosol | - | - | -
PGPP_EC: Phosphatidylglycerol phosphate phosphatase (Ecoli) | H2O + 0.02 Phosphatidylglycerophosphate (Ecoli) → 0.02 Phospatidylglycerol (Ecoli) + Phosphate | cytosol | 3.1.3.27 | - | -
CLPNS_EC: Cardiolipin Synthase (E.coli) | 0.04 Phospatidylglycerol (Ecoli) ⇌ 0.02 Cardiolipin (Ecoli) + Glycerol | cytosol | - | - | -
PSSA_EC: Phosphatidylserine syntase (Ecoli) | 0.02 CDPdiacylglycerol (E coli) + L-Serine ⇌ CMP + H+ + 0.02 phosphatidylserine (Ecoli) | cytosol | - | - | -
PSD_EC: Phosphatidylserine decarboxylase (Ecoli) | H+ + 0.02 phosphatidylserine (Ecoli) → CO2 + 0.02 Phosphatidylethanolamine (ecoli) | cytosol | 4.1.1.65 | - | -
C141SN: Fatty acid biosynthesis (n-C14:1) | Acetoacetyl-ACP + 16 H+ + 5 Malonyl-[acyl-carrier protein] + 11 Nicotinamide adenine dinucleotide phosphate - reduced → 5 acyl carrier protein + 5 CO2 + 6 H2O + 11 Nicotinamide adenine dinucleotide phosphate + Tetradecenoyl-ACP (n-C14:1ACP) | cytosol | - | - | -
C160SN: Fatty acid biosynthesis (n-C16:0) | Acetoacetyl-ACP + 20 H+ + 6 Malonyl-[acyl-carrier protein] + 14 Nicotinamide adenine dinucleotide phosphate - reduced → 6 acyl carrier protein + 6 CO2 + 7 H2O + 14 Nicotinamide adenine dinucleotide phosphate + Palmitoyl-ACP (n-C16:0ACP) | cytosol | - | - | -
C161SN: Fatty acid biosynthesis (n-C16:1) | Acetoacetyl-ACP + 19 H+ + 6 Malonyl-[acyl-carrier protein] + 13 Nicotinamide adenine dinucleotide phosphate - reduced → 6 acyl carrier protein + 6 CO2 + 7 H2O + Hexadecenoyl-ACP (n-C16:1ACP) + 13 Nicotinamide adenine dinucleotide phosphate | cytosol | - | - | -
C181SN: Fatty acid biosynthesis (n-C18:1) | Acetoacetyl-ACP + 22 H+ + 7 Malonyl-[acyl-carrier protein] + 15 Nicotinamide adenine dinucleotide phosphate - reduced → 7 acyl carrier protein + 7 CO2 + 8 H2O + 15 Nicotinamide adenine dinucleotide phosphate + Octadecenoyl-ACP (n-C18:1ACP) | cytosol | - | - | -
KAS15: b-ketoacyl synthase | Acetyl-CoA + H+ + Malonyl-[acyl-carrier protein] → Acetoacetyl-ACP + CO2 + Coenzyme A | cytosol | 2.3.1.180 | - | -
HACD8: 3-hydroxyacyl-CoA dehydrogenase (2-Methylacetoacetyl-CoA) | (S)-3-Hydroxy-2-methylbutyryl-CoA + Nicotinamide adenine dinucleotide ⇌ 2-Methyl-3-acetoacetyl-CoA + H+ + Nicotinamide adenine dinucleotide - reduced | cytosol | 1.1.1.35 | - | -